Target: amyloid β

Ligands:
1. Approved drug: aducanumab (antibody, binding, selective; pEC50 9.4; human)
2. Approved drug: lecanemab (antibody, binding; pKd 8.7; human; PMID 25096615)
3. Approved drug: florbetaben (binding, selective; pKi 8.6; human; PET imaging agent for Aβ plaques in brain; PMID 19837759)
4. Approved drug: florbetapir (binding, selective; pKi 8.5; human; PET imaging agent for Aβ plaques in brain; PMID 23047223)
5. Approved drug: flutemetamol (binding, selective; pKi 9.1; human; PET imaging agent for Aβ plaques in brain; PMID 22011144)
6. bapineuzumab (antibody, binding; pKd 7.1; human; Binding of soluble amyloid β(1-40); PMID 23416764, 23555764)
7. crenezumab (antibody, binding; pKd 7.7; human; PMID 22871696)
8. gantenerumab (antibody, binding; pKd 9.1-9.6; human)
9. solanezumab (antibody, binding; pKd 10.4; human)
10. P4 [PMID: 25923432] (inhibitor, binding; pKd 7.8; human; PMID 25923432)
11. P8 [PMID: 25923432] (inhibitor, binding; pKd 8.5; human; PMID 25923432)
12. GAL-101 (binding; pKd 6.5; human; PMID 19035593)